Reaction: PMF (MNXM01) [side 1] + Seryl-Glycyl-Glutamate (MNXM744880) [side 1] = PMF (MNXM01) [side 2] + Seryl-Glycyl-Glutamate (MNXM744880) [side 2]
Mass and charge balanced. Transport between compartments.
Compounds:
- PMF (MNXM01; mnx:PMF), H, charge 1, SMILES [H+]
- Seryl-Glycyl-Glutamate (MNXM744880; biggM:serglyglu), C10H16N3O7, charge -1, SMILES N[C@H](CO)C(=O)NCC(=O)N[C@H](CCC(=O)[O-])C(=O)O

The same reaction in each source database:
- BiGG: H+ [cytosol] + Seryl-Glycyl-Glutamate [cytosol] = H+ [extracellular] + Seryl-Glycyl-Glutamate [extracellular]
- VMH: h [extracellular] + Seryl-Glycyl-Glutamate [extracellular] => h [cytosol] + Seryl-Glycyl-Glutamate [cytosol]

Names: Transport of SerGlyGlu, Extracellular

Source identifiers: BiGG SERGLYGLUt, VMH SERGLYGLUt
MetaNetX MNXR162655
